Type: protein
Organism: Homo sapiens

Curated causal relations that act on it:
- SOSTDC1 (Sclerostin domain-containing protein 1) down-regulates the activity of [this protein] (indirect).
  Evidence (PMID 22829579; Mus musculus): Our laboratory identified an almost twofold upregulation of sclerostin domain-containing 1 (Sostdc1; also referred to as WISE, USAG-1, ectodin), a dual Bmp/Wnt inhibitor, in postnatal day (P)1 pancreata from transgenic mice misexpressing hepatocyte nuclear factor (Hnf)6 in islet endocrine cells.

Regulated entity: WNT5B
Identifier: Q9H1J7
Protein name: Protein Wnt-5b